8,12-iso-isoprostane F2alpha-VI
Mus musculus, Comparative Toxicogenomics Database, MeSH C115626

Interactions in context:
- ALOX15 mutant form inhibits the reaction [APOE mutant form results in increased abundance of 8,12-iso-isoprostane F2alpha-VI] (PMID 16303615)
- APOE mutant form results in increased abundance of 8,12-iso-isoprostane F2alpha-VI (PMID 16303615)
- Vitamin E inhibits the reaction [APOE mutant form results in increased abundance of 8,12-iso-isoprostane F2alpha-VI] (PMID 16303615)
